Organism: Homo sapiens

Subunits
NADH dehydrogenase [ubiquinone] 1 alpha subcomplex subunit 9, mitochondrial (NDUFA9, UniProt Q16795). Accessory subunit of the mitochondrial membrane respiratory chain NADH dehydrogenase (Complex I), that is believed not to be involved in catalysis. Complex I functions in the transfer of electrons from NADH to the respiratory chain. The immediate electron acceptor for the enzyme is believed to be ubiquinone
NADH dehydrogenase [ubiquinone] iron-sulfur protein 2, mitochondrial (NDUFS2, UniProt O75306), EC 1.6.5.3; 1.6.99.3. Core subunit of the mitochondrial membrane respiratory chain NADH dehydrogenase (Complex I) that is believed to belong to the minimal assembly required for catalysis. Complex I functions in the transfer of electrons from NADH to the respiratory chain. The immediate electron acceptor for the enzyme is believed to be ubiquinone (By similarity).
NADH dehydrogenase [ubiquinone] iron-sulfur protein 3, mitochondrial (NDUFS3, UniProt O75489), EC 1.6.5.3; 1.6.99.3. Core subunit of the mitochondrial membrane respiratory chain NADH dehydrogenase (Complex I) that is believed to belong to the minimal assembly required for catalysis. Complex I functions in the transfer of electrons from NADH to the respiratory chain. The immediate electron acceptor for the enzyme is believed to be ubiquinone (By similarity).

Enzyme or complex: Respiratory chain complex I (intermediate I/200kD and III/250kD), mitochondrial